DNA mismatch repair
Organism: Homo sapiens. WikiPathways WP531.
Classified as: mismatch repair pathway; DNA repair pathway

DNA mismatch repair (MMR) is responsible for correcting mismatches and small insertions and deletions caused during replication and recombination. In eukaryotes the process of MMR is initiated by MutSalpha and MutLalpha, homologs of the E.coli proteins MutS and MutL. MutS homologs first recognize the error in DNA, and then physically interact with MutL, which activates other proteins that remove the erroneous DNA strand and synthesize a new one. 
''In vitro'' MMR requires a nick requires a preexisting nick (single-strand gap) in the DNA substrate. Similarly, it is thought that for ''in vivo'' MMR in eukaryotes, newly synthesized lagging-strand DNA transiently contains nicks (before being sealed by DNA ligase) which provides a signal that directs mismatch proofreading systems to the appropriate strandThis pathway describes the slightly different mechanisms for MMR based on the location of the nick in relation to the mismatch (5' and 3'). 

Mutations in the genes coding human MutS and MutL homologs have been linked with the Lynch syndrome, which is characterized by an increased risk of developing cancer.

This pathway is based on figure 1 from Hsieh et al (https://pubmed.ncbi.nlm.nih.gov/28356513/), with additional information from REPAIRtoire, Wikipedia and KEGG. The description was adapted from REPAIRtoire, layout is based on KEGG.

Proteins on this pathway have targeted assays available via the [CPTAC Assay Portal]https://assays.cancer.gov/available_assays?wp_id=WP531)

Interactions (the order is not curated; it follows the arrows of the diagram):
1. T; C; 5'; 5'; 3'; 3' (RPA1, RPA3, RPA2) leads to T; C; 5'; 3'; 5'; 3' (RPA1, RPA3, RPA2, MSH6, MSH2, MSH3 (MSH6)) (also taking part, side not shown in the drawing: ATP; with MutS (MSH6, MSH2, MSH3 (MSH6)))
2. T; C; 5'; 3'; 5'; 3' (RPA1, RPA3, RPA2, MSH6, MSH2, MSH3 (MSH6)) leads to 5'; 3'; 5'; 3' (MSH6, MSH2, MSH3 (MSH6), PMS2, MLH1, EXO1, PCNA, RPA1, RPA3, RPA2) (with PCNA, (RFC1, RFC2, RFC3, RFC4, RFC5), MutLalpha (PMS2, MLH1), EXO1)
3. 5'; 3'; 5'; 3' (MSH6, MSH2, MSH3 (MSH6), PMS2, MLH1, EXO1, PCNA, RPA1, RPA3, RPA2) leads to 5'; 3'; 5'; 3' (RPA1, RPA3, RPA2, POLE, POLE2, POLE3, POLE4, POLD1, POLD2, POLD3, POLD4) (with POLE:POLE2:POLE3:POLE4 complex, POLD1:POLD2:POLD3:POLD4 complex)
4. 5'; 3'; 5'; 3' (RPA1, RPA3, RPA2, POLE, POLE2, POLE3, POLE4, POLD1, POLD2, POLD3, POLD4) leads to 5'; 3'; 5'; 3' (LIG1) (with LIG1)
5. RPA3 inhibits EXO1
6. T; C; 5'; 5'; 3'; 3' leads to T; C; 3'; 5'; 5'; 3' (PCNA, MSH6, MSH2, MSH3 (MSH6), PMS2, MLH1) (also taking part, side not shown in the drawing: ATP; with MutLalpha (PMS2, MLH1), MutS (MSH6, MSH2, MSH3 (MSH6)), PCNA)
7. T; C; 3'; 5'; 5'; 3' (PCNA, MSH6, MSH2, MSH3 (MSH6), PMS2, MLH1) leads to 3'; 5'; 5'; 3' (RPA1, RPA3, RPA2) (with (RPA1, RPA3, RPA2))
8. 3'; 5'; 5'; 3' (RPA1, RPA3, RPA2) leads to 3'; 5'; 5'; 3' (RPA1, RPA3, RPA2, PCNA, POLE, POLE2, POLE3, POLE4, POLD1, POLD2, POLD3, POLD4) (with POLD1:POLD2:POLD3:POLD4 complex, POLE:POLE2:POLE3:POLE4 complex)
9. 3'; 5'; 5'; 3' (RPA1, RPA3, RPA2, PCNA, POLE, POLE2, POLE3, POLE4, POLD1, POLD2, POLD3, POLD4) leads to 5'; 3'; 5'; 3' (LIG1) (with LIG1)

Genes and proteins (23): POLE, EXO1, POLD1, LIG1, POLD2, POLD3, POLD4, RFC1, MSH6, MSH2, PCNA, RFC2, RFC3, RFC4, RFC5, PMS2, MLH1, RPA1, RPA3, RPA2, POLE2, POLE3, POLE4

Metabolites: ATP (HMDB0000538)

Diagram labels: 3' MMR; 5' MMR; Mismatch recognition; Excision; Re-synthesis; Ligation
References:
- Iyer RR et al. (2006) DNA mismatch repair: functions and mechanisms. Chem Rev. PMID 16464007
- Hsieh P et al. (2017) The Devil is in the details for DNA mismatch repair. Proc Natl Acad Sci U S A. PMID 28356513